EC 2.7.1 (BRENDA)
KEGG pathways: Amino sugar and nucleotide sugar metabolism; Biosynthesis of secondary metabolites; Galactose metabolism; Glycolysis / Gluconeogenesis; Methane metabolism; Microbial metabolism in diverse environments; Streptomycin biosynthesis
MetaCyc pathways: D-arabinitol degradation II; D-tagatose degradation; N-acetyl-D-galactosamine degradation; adenosylcobalamin biosynthesis from adenosylcobinamide-GDP II; cell-surface glycoconjugate-linked phosphonate biosynthesis; coenzyme B biosynthesis; cytidine-5'-diphosphate-glycerol biosynthesis; dehydrophos biosynthesis; ecdysteroid metabolism (arthropods); fructosyllysine and glucosyllysine metabolism; hygromycin B biosynthesis; inositol diphosphates biosynthesis; lincomycin A biosynthesis; lipid A-core biosynthesis (E. coli K-12); lipid A-core biosynthesis (Salmonella); phosalacine biosynthesis; phosphinothricin tripeptide biosynthesis; prenylated FMNH2 biosynthesis; ribitol degradation II; sedoheptulose bisphosphate bypass; sphingolipid biosynthesis (plants); streptomycin biosynthesis; xylitol degradation II